A KEGG ortholog group

## Pathways
DNA replication (map03030)

## Diseases
Aicardi-Goutieres syndrome (H00290)

## Functional classification
KEGG Orthology (KO) > Brite Hierarchies > Protein families: genetic information processing > DNA replication proteins
DNA replication proteins > Eukaryotic type > DNA Replication Elongation Factors > RNase H

This ortholog is ribonuclease H2 subunit C.
KEGG ortholog K10745
Symbol: RNASEH2C

## Genes in model organisms
Homo sapiens (human): RNASEH2C
Mus musculus (house mouse): Rnaseh2c
Drosophila melanogaster (fruit fly): CG30105
Caenorhabditis elegans (nematode): ZK1127.13
Arabidopsis thaliana (thale cress): AT2G39440
Rattus norvegicus (rat): Rnaseh2c
Danio rerio (zebrafish): rnaseh2c
Schizosaccharomyces pombe (fission yeast): rnh203
Oryza sativa japonica (Japanese rice): 4328433

## References
Figiel M et al. The structural and biochemical characterization of human RNase H2 complex reveals the molecular basis for substrate recognition and Aicardi-Goutieres syndrome defects. J Biol Chem 286:10540-50 (2011) doi:10.1074/jbc.M110.181974
